cd93 (ZFIN:ZDB-GENE-120405-3)
GO-CAM causal activity model. Organism: Danio rerio.

Annotated activities:
- cd93 acts causally upstream of or within angiogenesis [mutant phenotype: PMID 28007601]